Curated chemical-gene interactions, Comparative Toxicogenomics Database (part 2 of 7)
Organism: Homo sapiens

- [[Reactive Oxygen Species results in increased oxidation of the compound] which results in decreased expression of THY1-AS1 mRNA] which results in increased expression of KCNA7 mRNA (PMID 33656867)
- [[Reactive Oxygen Species results in increased oxidation of the compound] which results in increased expression of PICART1 mRNA] which results in increased expression of KCNA7 mRNA (PMID 33656867)
- [[Hydroxyl Radical results in increased oxidation of the compound] which results in increased expression of KIAA1614-AS1 mRNA] which results in increased expression of KIAA1614 mRNA (PMID 33656867)
- [[Ozone results in increased oxidation of the compound] which results in increased expression of KIAA1614-AS1 mRNA] which results in increased expression of KIAA1614 mRNA (PMID 33656867)
- [Hydroxyl Radical results in increased oxidation of the compound] which results in increased expression of KIAA1614-AS1 mRNA (PMID 33656867)
- [Ozone results in increased oxidation of the compound] which results in increased expression of KIAA1614-AS1 mRNA (PMID 33656867)
- [[Hydroxyl Radical results in increased oxidation of the compound] which results in decreased expression of KRT7-AS mRNA] which results in decreased expression of KRT7 mRNA (PMID 33656867)
- [[Ozone results in increased oxidation of the compound] which results in decreased expression of KRT7-AS mRNA] which results in decreased expression of KRT7 mRNA (PMID 33656867)
- [Hydroxyl Radical results in increased oxidation of the compound] which results in decreased expression of KRT7-AS mRNA (PMID 33656867)
- [Ozone results in increased oxidation of the compound] which results in decreased expression of KRT7-AS mRNA (PMID 33656867)
- [[Hydroxyl Radical results in increased oxidation of the compound] which results in increased expression of LBX2-AS1 mRNA] which results in increased expression of LBX2 mRNA (PMID 33656867)
- [[Ozone results in increased oxidation of the compound] which results in increased expression of LBX2-AS1 mRNA] which results in increased expression of LBX2 mRNA (PMID 33656867)
- [Hydroxyl Radical results in increased oxidation of the compound] which results in increased expression of LBX2-AS1 mRNA (PMID 33656867)
- [[Hydroxyl Radical results in increased oxidation of the compound] which results in increased expression of LBX2-AS1 mRNA] which results in increased expression of TLX2 mRNA (PMID 33656867)
- [Ozone results in increased oxidation of the compound] which results in increased expression of LBX2-AS1 mRNA (PMID 33656867)
- [[Ozone results in increased oxidation of the compound] which results in increased expression of LBX2-AS1 mRNA] which results in increased expression of TLX2 mRNA (PMID 33656867)
- [[Hydroxyl Radical results in increased oxidation of the compound] which results in increased expression of LIF-AS1 mRNA] which results in increased expression of LIF mRNA (PMID 33656867)
- [[Ozone results in increased oxidation of the compound] which results in increased expression of LIF-AS1 mRNA] which results in increased expression of LIF mRNA (PMID 33656867)
- [Hydroxyl Radical results in increased oxidation of the compound] which results in increased expression of LIF-AS1 mRNA (PMID 33656867)
- [Ozone results in increased oxidation of the compound] which results in increased expression of LIF-AS1 mRNA (PMID 33656867)
- [Hydroxyl Radical results in increased oxidation of the compound] which results in increased expression of LINC01391 mRNA (PMID 33656867)
- [Reactive Oxygen Species results in increased oxidation of the compound] which results in increased expression of LINC01629 mRNA (PMID 33656867)
- [[Reactive Oxygen Species results in increased oxidation of the compound] which results in increased expression of LINC01629 mRNA] which results in decreased expression of THY1 mRNA (PMID 33656867)
- [[Reactive Oxygen Species results in increased oxidation of the compound] which results in increased expression of LINC01629 mRNA] which results in increased expression of MEF2A mRNA (PMID 33656867)
- [[Reactive Oxygen Species results in increased oxidation of the compound] which results in increased expression of LINC01629 mRNA] which results in increased expression of MYPN mRNA (PMID 33656867)
- [[Reactive Oxygen Species results in increased oxidation of the compound] which results in increased expression of LINC01629 mRNA] which results in increased expression of OTOG mRNA (PMID 33656867)
- [[Reactive Oxygen Species results in increased oxidation of the compound] which results in increased expression of LINC01629 mRNA] which results in increased expression of STAB1 mRNA (PMID 33656867)
- [[Reactive Oxygen Species results in increased oxidation of the compound] which results in increased expression of LINC01629 mRNA] which results in increased expression of TRIM8 mRNA (PMID 33656867)
- [[Reactive Oxygen Species results in increased oxidation of the compound] which results in increased expression of LINC01629 mRNA] which results in increased expression of ZNF672 mRNA (PMID 33656867)
- [Reactive Oxygen Species results in increased oxidation of the compound] which results in increased expression of LINC01679 mRNA (PMID 33656867)
- [[Reactive Oxygen Species results in increased oxidation of the compound] which results in increased expression of LINC01679 mRNA] which results in increased expression of PGPEP1 mRNA (PMID 33656867)
- [[Reactive Oxygen Species results in increased oxidation of the compound] which results in increased expression of LINC01679 mRNA] which results in increased expression of PSMB11 mRNA (PMID 33656867)
- [[Reactive Oxygen Species results in increased oxidation of the compound] which results in increased expression of LINC01679 mRNA] which results in increased expression of ZNF37A mRNA (PMID 33656867)
- [Hydroxyl Radical results in increased oxidation of the compound] which results in increased expression of LINC01786 mRNA (PMID 33656867)
- [[Hydroxyl Radical results in increased oxidation of the compound] which results in increased expression of LINC01786 mRNA] which results in increased expression of SCNN1D mRNA (PMID 33656867)
- [Ozone results in increased oxidation of the compound] which results in increased expression of LINC01786 mRNA (PMID 33656867)
- [[Ozone results in increased oxidation of the compound] which results in increased expression of LINC01786 mRNA] which results in increased expression of SCNN1D mRNA (PMID 33656867)
- [Ozone results in increased oxidation of the compound] which results in increased expression of LINC01996 mRNA (PMID 33656867)
- [[Ozone results in increased oxidation of the compound] which results in increased expression of LINC01996 mRNA] which results in increased expression of SMTNL2 mRNA (PMID 33656867)
- [Hydroxyl Radical results in increased oxidation of the compound] which results in increased expression of LINC02019 mRNA (PMID 33656867)
- [Ozone results in increased oxidation of the compound] which results in increased expression of LINC02481 mRNA (PMID 33656867)
- [[Ozone results in increased oxidation of the compound] which results in increased expression of LINC02481 mRNA] which results in increased expression of S100P mRNA (PMID 33656867)
- [[Ozone results in increased oxidation of the compound] which results in increased expression of LMNB1-DT mRNA] which results in decreased expression of LMNB1 mRNA (PMID 33656867)
- [Ozone results in increased oxidation of the compound] which results in increased expression of LMNB1-DT mRNA (PMID 33656867)
- [Ozone results in increased oxidation of the compound] which results in decreased expression of LRRC8D-DT mRNA (PMID 33656867)
- [[Ozone results in increased oxidation of the compound] which results in increased expression of MAFA-AS1 mRNA] which results in increased expression of MAFA mRNA (PMID 33656867)
- [Ozone results in increased oxidation of the compound] which results in increased expression of MAFA-AS1 mRNA (PMID 33656867)
- [[Reactive Oxygen Species results in increased oxidation of the compound] which results in increased expression of PICART1 mRNA] which results in decreased expression of MARVELD1 mRNA (PMID 33656867)
- [[Reactive Oxygen Species results in increased oxidation of the compound] which results in decreased expression of THY1-AS1 mRNA] which results in increased expression of MEX3B mRNA (PMID 33656867)
- [[Reactive Oxygen Species results in increased oxidation of the compound] which results in increased expression of PICART1 mRNA] which results in increased expression of MEX3B mRNA (PMID 33656867)
- [[Ozone results in increased oxidation of the compound] which results in increased expression of MID1IP1-AS1 mRNA] which results in increased expression of MID1IP1 mRNA (PMID 33656867)
- [Ozone results in increased oxidation of the compound] which results in increased expression of MID1IP1-AS1 mRNA (PMID 33656867)
- [[Hydroxyl Radical results in increased oxidation of the compound] which results in increased expression of MMEL1-AS1 mRNA] which results in decreased expression of MMEL1 mRNA (PMID 33656867)
- [[Reactive Oxygen Species results in increased oxidation of the compound] which results in increased expression of PINCR mRNA] which results in decreased expression of MPP6 mRNA (PMID 33656867)
- [[Hydroxyl Radical results in increased oxidation of the compound] which results in increased expression of NGFR-AS1 mRNA] which results in increased expression of NGFR mRNA (PMID 33656867)
- [[Ozone results in increased oxidation of the compound] which results in increased expression of NGFR-AS1 mRNA] which results in increased expression of NGFR mRNA (PMID 33656867)
- [Hydroxyl Radical results in increased oxidation of the compound] which results in increased expression of NGFR-AS1 mRNA (PMID 33656867)
- [Ozone results in increased oxidation of the compound] which results in increased expression of NGFR-AS1 mRNA (PMID 33656867)
- [[Ozone results in increased oxidation of the compound] which results in increased expression of NR4A1AS mRNA] which results in increased expression of NR4A1 mRNA (PMID 33656867)
- [Ozone results in increased oxidation of the compound] which results in increased expression of NR4A1AS mRNA (PMID 33656867)
- [[Hydroxyl Radical results in increased oxidation of the compound] which results in decreased expression of NUCB1-AS1 mRNA] which results in decreased expression of NUCB1 mRNA (PMID 33656867)
- [Hydroxyl Radical results in increased oxidation of the compound] which results in decreased expression of NUCB1-AS1 mRNA (PMID 33656867)
- [[Hydroxyl Radical results in increased oxidation of the compound] which results in increased expression of OSGEPL1-AS1 mRNA] which results in decreased expression of OSGEPL1 mRNA (PMID 33656867)
- [Hydroxyl Radical results in increased oxidation of the compound] which results in increased expression of OSGEPL1-AS1 mRNA (PMID 33656867)
- [Ozone results in increased oxidation of the compound] which results in increased expression of PICART1 mRNA (PMID 33656867)
- [Reactive Oxygen Species results in increased oxidation of the compound] which results in increased expression of PICART1 mRNA (PMID 33656867)
- [[Reactive Oxygen Species results in increased oxidation of the compound] which results in increased expression of PICART1 mRNA] which results in increased expression of SAMD14 mRNA (PMID 33656867)
- [[Reactive Oxygen Species results in increased oxidation of the compound] which results in increased expression of PICART1 mRNA] which results in increased expression of SHF mRNA (PMID 33656867)
- [[Reactive Oxygen Species results in increased oxidation of the compound] which results in increased expression of PICART1 mRNA] which results in increased expression of SRCIN1 mRNA (PMID 33656867)
- [Reactive Oxygen Species results in increased oxidation of the compound] which results in increased expression of PINCR mRNA (PMID 33656867)
- [[Reactive Oxygen Species results in increased oxidation of the compound] which results in increased expression of PINCR mRNA] which results in increased expression of ZNF503 mRNA (PMID 33656867)
- [[Reactive Oxygen Species results in increased oxidation of the compound] which results in increased expression of PINCR mRNA] which results in increased expression of ZNF662 mRNA (PMID 33656867)
- [[Hydroxyl Radical results in increased oxidation of the compound] which results in decreased expression of PIWIL2-DT mRNA] which results in increased expression of PIWIL2 mRNA (PMID 33656867)
- [Hydroxyl Radical results in increased oxidation of the compound] which results in decreased expression of PIWIL2-DT mRNA (PMID 33656867)
- [[Hydroxyl Radical results in increased oxidation of the compound] which results in increased expression of PLA2G4E-AS1 mRNA] which results in increased expression of PLA2G4E mRNA (PMID 33656867)
- [[Ozone results in increased oxidation of the compound] which results in increased expression of PLA2G4E-AS1 mRNA] which results in increased expression of PLA2G4E mRNA (PMID 33656867)
- [Hydroxyl Radical results in increased oxidation of the compound] which results in increased expression of PLA2G4E-AS1 mRNA (PMID 33656867)
- [Ozone results in increased oxidation of the compound] which results in increased expression of PLA2G4E-AS1 mRNA (PMID 33656867)
- [[Hydroxyl Radical results in increased oxidation of the compound] which results in increased expression of PLCL2-AS1 mRNA] which results in increased expression of PLCL2 mRNA (PMID 33656867)
- [Hydroxyl Radical results in increased oxidation of the compound] which results in increased expression of PLCL2-AS1 mRNA (PMID 33656867)
- [[Hydroxyl Radical results in increased oxidation of the compound] which results in increased expression of POLH-AS1 mRNA] which results in increased expression of POLH mRNA (PMID 33656867)
- [[Ozone results in increased oxidation of the compound] which results in increased expression of POLH-AS1 mRNA] which results in increased expression of POLH mRNA (PMID 33656867)
- [Hydroxyl Radical results in increased oxidation of the compound] which results in increased expression of POLH-AS1 mRNA (PMID 33656867)
- [Ozone results in increased oxidation of the compound] which results in increased expression of POLH-AS1 mRNA (PMID 33656867)
- [[Hydroxyl Radical results in increased oxidation of the compound] which results in increased expression of PRICKLE2-AS1 mRNA] which results in increased expression of PRICKLE2 mRNA (PMID 33656867)
- [[Hydroxyl Radical results in increased oxidation of the compound] which results in increased expression of PRICKLE2-AS3 mRNA] which results in increased expression of PRICKLE2 mRNA (PMID 33656867)
- [[Ozone results in increased oxidation of the compound] which results in increased expression of PRICKLE2-AS1 mRNA] which results in increased expression of PRICKLE2 mRNA (PMID 33656867)
- [[Ozone results in increased oxidation of the compound] which results in increased expression of PRICKLE2-AS3 mRNA] which results in increased expression of PRICKLE2 mRNA (PMID 33656867)
- [Hydroxyl Radical results in increased oxidation of the compound] which results in increased expression of PRICKLE2-AS1 mRNA (PMID 33656867)
- [Ozone results in increased oxidation of the compound] which results in increased expression of PRICKLE2-AS1 mRNA (PMID 33656867)
- [Hydroxyl Radical results in increased oxidation of the compound] which results in increased expression of PRICKLE2-AS3 mRNA (PMID 33656867)
- [Ozone results in increased oxidation of the compound] which results in increased expression of PRICKLE2-AS3 mRNA (PMID 33656867)
- [[Hydroxyl Radical results in increased oxidation of the compound] which results in decreased expression of SH3RF3-AS1 mRNA] which results in decreased expression of SH3RF3 mRNA (PMID 33656867)
- [[Ozone results in increased oxidation of the compound] which results in decreased expression of SH3RF3-AS1 mRNA] which results in decreased expression of SH3RF3 mRNA (PMID 33656867)
- [Hydroxyl Radical results in increased oxidation of the compound] which results in decreased expression of SH3RF3-AS1 mRNA (PMID 33656867)
- [Ozone results in increased oxidation of the compound] which results in decreased expression of SH3RF3-AS1 mRNA (PMID 33656867)
- [[Ozone results in increased oxidation of the compound] which results in increased expression of SKAP1-AS1 mRNA] which results in increased expression of SKAP1 mRNA (PMID 33656867)
- [Ozone results in increased oxidation of the compound] which results in increased expression of SKAP1-AS1 mRNA (PMID 33656867)
- [[Ozone results in increased oxidation of the compound] which results in decreased expression of SLC25A34-AS1 mRNA] which results in increased expression of SLC25A34 mRNA (PMID 33656867)
- [Ozone results in increased oxidation of the compound] which results in decreased expression of SLC25A34-AS1 mRNA (PMID 33656867)
- [[Hydroxyl Radical results in increased oxidation of the compound] which results in increased expression of SMAD5-AS1 mRNA] which results in increased expression of SMAD5 mRNA (PMID 33656867)
- [[Ozone results in increased oxidation of the compound] which results in increased expression of SMAD5-AS1 mRNA] which results in increased expression of SMAD5 mRNA (PMID 33656867)
- [Hydroxyl Radical results in increased oxidation of the compound] which results in increased expression of SMAD5-AS1 mRNA (PMID 33656867)
- [Ozone results in increased oxidation of the compound] which results in increased expression of SMAD5-AS1 mRNA (PMID 33656867)
- [[Hydroxyl Radical results in increased oxidation of the compound] which results in increased expression of SYP-AS1 mRNA] which results in increased expression of SYP mRNA (PMID 33656867)
- [[Ozone results in increased oxidation of the compound] which results in increased expression of SYP-AS1 mRNA] which results in increased expression of SYP mRNA (PMID 33656867)
- [Hydroxyl Radical results in increased oxidation of the compound] which results in increased expression of SYP-AS1 mRNA (PMID 33656867)
- [Ozone results in increased oxidation of the compound] which results in increased expression of SYP-AS1 mRNA (PMID 33656867)
- [[Hydroxyl Radical results in increased oxidation of the compound] which results in increased expression of TAB3-AS1 mRNA] which results in increased expression of TAB3 mRNA (PMID 33656867)
- [[Hydroxyl Radical results in increased oxidation of the compound] which results in increased expression of TAB3-AS2 mRNA] which results in increased expression of TAB3 mRNA (PMID 33656867)
- [[Ozone results in increased oxidation of the compound] which results in increased expression of TAB3-AS1 mRNA] which results in increased expression of TAB3 mRNA (PMID 33656867)
- [[Ozone results in increased oxidation of the compound] which results in increased expression of TAB3-AS2 mRNA] which results in increased expression of TAB3 mRNA (PMID 33656867)
- [Hydroxyl Radical results in increased oxidation of the compound] which results in increased expression of TAB3-AS1 mRNA (PMID 33656867)
- [Ozone results in increased oxidation of the compound] which results in increased expression of TAB3-AS1 mRNA (PMID 33656867)
- [Hydroxyl Radical results in increased oxidation of the compound] which results in increased expression of TAB3-AS2 mRNA (PMID 33656867)
- [Ozone results in increased oxidation of the compound] which results in increased expression of TAB3-AS2 mRNA (PMID 33656867)
- [[Hydroxyl Radical results in increased oxidation of the compound] which results in decreased expression of THY1-AS1 mRNA] which results in decreased expression of THY1 mRNA (PMID 33656867)
- [[Ozone results in increased oxidation of the compound] which results in decreased expression of THY1-AS1 mRNA] which results in decreased expression of THY1 mRNA (PMID 33656867)
- [Hydroxyl Radical results in increased oxidation of the compound] which results in decreased expression of THY1-AS1 mRNA (PMID 33656867)
- [Ozone results in increased oxidation of the compound] which results in decreased expression of THY1-AS1 mRNA (PMID 33656867)
- [Reactive Oxygen Species results in increased oxidation of the compound] which results in decreased expression of THY1-AS1 mRNA (PMID 33656867)
- [[Reactive Oxygen Species results in increased oxidation of the compound] which results in decreased expression of THY1-AS1 mRNA] which results in increased expression of ZNF37A mRNA (PMID 33656867)
- [[Hydroxyl Radical results in increased oxidation of the compound] which results in decreased expression of TM4SF19-AS1 mRNA] which results in decreased expression of TM4SF19 mRNA (PMID 33656867)
- [[Ozone results in increased oxidation of the compound] which results in decreased expression of TM4SF19-AS1 mRNA] which results in decreased expression of TM4SF19 mRNA (PMID 33656867)
- [Hydroxyl Radical results in increased oxidation of the compound] which results in decreased expression of TM4SF19-AS1 mRNA (PMID 33656867)
- [Ozone results in increased oxidation of the compound] which results in decreased expression of TM4SF19-AS1 mRNA (PMID 33656867)
- [[Hydroxyl Radical results in increased oxidation of the compound] which results in increased expression of TNFRSF10A-AS1 mRNA] which results in increased expression of TNFRSF10A mRNA (PMID 33656867)
- [[Ozone results in increased oxidation of the compound] which results in increased expression of TNFRSF10A-AS1 mRNA] which results in increased expression of TNFRSF10A mRNA (PMID 33656867)
- [Hydroxyl Radical results in increased oxidation of the compound] which results in increased expression of TNFRSF10A-AS1 mRNA (PMID 33656867)
- [Ozone results in increased oxidation of the compound] which results in increased expression of TNFRSF10A-AS1 mRNA (PMID 33656867)
- [Hydroxyl Radical results in increased oxidation of the compound] which results in increased expression of TNRC6B-DT mRNA (PMID 33656867)
- [Ozone results in increased oxidation of the compound] which results in increased expression of TNRC6B-DT mRNA (PMID 33656867)
- [[Hydroxyl Radical results in increased oxidation of the compound] which results in increased expression of TTC23L-AS1 mRNA] which results in increased expression of TTC23L mRNA (PMID 33656867)
- [Hydroxyl Radical results in increased oxidation of the compound] which results in increased expression of TTC23L-AS1 mRNA (PMID 33656867)
- [[Hydroxyl Radical results in increased oxidation of the compound] which results in increased expression of UPK1A-AS1 mRNA] which results in increased expression of UPK1A mRNA (PMID 33656867)
- [[Ozone results in increased oxidation of the compound] which results in increased expression of UPK1A-AS1 mRNA] which results in increased expression of UPK1A mRNA (PMID 33656867)
- [Hydroxyl Radical results in increased oxidation of the compound] which results in increased expression of UPK1A-AS1 mRNA (PMID 33656867)
- [Ozone results in increased oxidation of the compound] which results in increased expression of UPK1A-AS1 mRNA (PMID 33656867)
- [[Hydroxyl Radical results in increased oxidation of the compound] which results in increased expression of ZNF114-AS1 mRNA] which results in increased expression of ZNF114 mRNA (PMID 33656867)
- [[Ozone results in increased oxidation of the compound] which results in increased expression of ZNF114-AS1 mRNA] which results in increased expression of ZNF114 mRNA (PMID 33656867)
- [Hydroxyl Radical results in increased oxidation of the compound] which results in increased expression of ZNF114-AS1 mRNA (PMID 33656867)
- [Ozone results in increased oxidation of the compound] which results in increased expression of ZNF114-AS1 mRNA (PMID 33656867)

Effects on cell and tissue processes:
- [[Hydroxyl Radical results in increased oxidation of the compound] which results in decreased ncRNA transcription] which results in decreased expression of ADGRE5 mRNA, in Lung, Epithelial Cells, Cell Line (PMID 33656867)
- [[Hydroxyl Radical results in increased oxidation of the compound] which results in decreased ncRNA transcription] which results in decreased expression of ADSS2 mRNA, in Lung, Epithelial Cells, Cell Line (PMID 33656867)
- [[Hydroxyl Radical results in increased oxidation of the compound] which results in decreased ncRNA transcription] which results in decreased expression of ALDH3A1 mRNA, in Lung, Epithelial Cells, Cell Line (PMID 33656867)
- [[Hydroxyl Radical results in increased oxidation of the compound] which results in decreased ncRNA transcription] which results in decreased expression of ALDOC mRNA, in Lung, Epithelial Cells, Cell Line (PMID 33656867)
- [[Hydroxyl Radical results in increased oxidation of the compound] which results in decreased ncRNA transcription] which results in decreased expression of AMPD2 mRNA, in Lung, Epithelial Cells, Cell Line (PMID 33656867)
- [[Hydroxyl Radical results in increased oxidation of the compound] which results in decreased ncRNA transcription] which results in decreased expression of ARHGDIA mRNA, in Lung, Epithelial Cells, Cell Line (PMID 33656867)
- [[Hydroxyl Radical results in increased oxidation of the compound] which results in decreased ncRNA transcription] which results in decreased expression of ATP13A2 mRNA, in Lung, Epithelial Cells, Cell Line (PMID 33656867)
- [[Hydroxyl Radical results in increased oxidation of the compound] which results in decreased ncRNA transcription] which results in decreased expression of BLTP2 mRNA, in Lung, Epithelial Cells, Cell Line (PMID 33656867)
- [[Hydroxyl Radical results in increased oxidation of the compound] which results in decreased ncRNA transcription] which results in decreased expression of BZW2 mRNA, in Lung, Epithelial Cells, Cell Line (PMID 33656867)
- [[Hydroxyl Radical results in increased oxidation of the compound] which results in decreased ncRNA transcription] which results in decreased expression of CALM1 mRNA, in Lung, Epithelial Cells, Cell Line (PMID 33656867)

Compound: dimethylselenide (MeSH C013503)
